A drug

Properties
* Formula: C11H8O8S2. 2Na
* Exact mass: 377.9456
* Mol weight: 378.29

Efficacy
* Antihypoprothrombinemia, Hemostatic, Supplement (vitamin K1)

Class
* Blood modifier agent
* DG02016  Hemostatics
* DG02014  Blood coagulation accelerant
* DG01603  Vitamin K

The drug described above: Menadiol sodium sulfate (INN)
KEGG drug D08176
Also called: Menadiol disodium disulfate

Classification
* Drug groups > Blood modifier agent > DG02016  Hemostatics > DG02014  Blood coagulation accelerant > DG01603  Vitamin K > DG01602  Menadiol

Comment
* Chemical structure group: DG01602

Cross-references
* CAS: 1612-30-2
* PubChem: 96024866
* LigandBox: D08176
